Ammonia assimilation (SEED subsystem)

Functional roles, each with the reactions it catalyses.

Glutamate synthase [NADPH] large chain (EC 1.4.1.13)
  rxn00085: NADP + 2 L-Glutamate <=> NADPH + 2-Oxoglutarate + L-Glutamine + H+
Glutamate synthase [NADPH] small chain (EC 1.4.1.13)
  rxn00085: NADP + 2 L-Glutamate <=> NADPH + 2-Oxoglutarate + L-Glutamine + H+
Glutamine synthetase type I (EC 6.3.1.2)
  rxn00187: ATP + NH3 + L-Glutamate <=> ADP + Phosphate + L-Glutamine + H+
  rxn03406: ATP + NH3 + Undecaprenyl-diphospho-N-acetylmuramoyl-(N-acetylglucosamine)-L-alanyl-D-glutamyl-L-lysyl-D-alanyl-D-alanine <=> ADP + Phosphate + H+ + Undecaprenyl-diphospho-N-acetylmuramoyl-(N-acetylglucosamine)-L-alanyl-D-glutaminyl-L-lysyl-D-alanyl-D-alanine
  rxn03407: ATP + NH3 + Undecaprenyl-diphospho-N-acetylmuramoyl-(N-acetylglucosamine)-L-alanyl-gamma-D-glutamyl-L-lysyl-D-alanyl-D-alanine <=> ADP + Phosphate + H+ + Undecaprenyl-diphospho-N-acetylmuramoyl-(N-acetylglucosamine)-L-alanyl-D-isoglutaminyl-L-lysyl-D-alanyl-D-alanine
  rxn03409: ATP + NH3 + Undecaprenyl-diphospho-N-acetylmuramoyl--N-acetylglucosamine-L-ala-D-glu-meso-2-6-diaminopimeloyl-D-ala-D-ala <=> ADP + Phosphate + H+ + Undecaprenyl-diphospho-N-acetylmuramoyl-(N-acetylglucosamine)-L-alanyl-D-glutaminyl-meso-2,6-diaminopimeloyl-D-alanyl-D-alanine
Glutamine synthetase type II, eukaryotic (EC 6.3.1.2)
  rxn00187: ATP + NH3 + L-Glutamate <=> ADP + Phosphate + L-Glutamine + H+
Glutamine synthetase type III, GlnN (EC 6.3.1.2)
  rxn00187: ATP + NH3 + L-Glutamate <=> ADP + Phosphate + L-Glutamine + H+
Glutamine synthetase, clostridia type (EC 6.3.1.2)
  rxn00187: ATP + NH3 + L-Glutamate <=> ADP + Phosphate + L-Glutamine + H+
Putative glutamine synthetase, Rickettsiales type (EC 6.3.1.2)
  rxn00187: ATP + NH3 + L-Glutamate <=> ADP + Phosphate + L-Glutamine + H+
Ammonium transporter
  rxn05466: NH3 [outside] <=> NH3 [inside]
Ferredoxin-dependent glutamate synthase (EC 1.4.7.1)
  rxn12822: 2 L-Glutamate + 2 Oxidizedferredoxin <=> 2-Oxoglutarate + L-Glutamine + 2 H+ + 2 Reducedferredoxin

Class: Nitrogen Metabolism